Fgf18: innate immunity interactions
Curated in InnateDB. Organism: Mus musculus.

Runx2 interacts with Fgf18 (physical association; Fgf18 dna). chromatin immunoprecipitation assay, osteoblast, PMID 24764292